Module: Pyrrolnitrin biosynthesis, tryptophan => pyrrolnitrin
KEGG module M00790
Type: Pathway module

## Reaction steps
(1) L-Tryptophan => 7-Chloro-L-tryptophan. L-Tryptophan + FADH2 + Cl- + Oxygen + H+ <=> 7-Chloro-L-tryptophan + FAD + 2 H2O (R09570, EC 1.14.19.9); catalysed by tryptophan 7-halogenase (prnA, rebH, K14266).
(2) 7-Chloro-L-tryptophan => Monodechloroaminopyrrolnitrin. 7-Chloro-L-tryptophan + Oxygen <=> Monodechloroaminopyrrolnitrin + CO2 + 2 H2O (R11105); catalysed by monodechloroaminopyrrolnitrin synthase (prnB, K19981).
(3) Monodechloroaminopyrrolnitrin => Aminopyrrolnitrin. Monodechloroaminopyrrolnitrin + FADH2 + Cl- + Oxygen + H+ <=> Aminopyrrolnitrin + FAD + 2 H2O (R11106, EC 1.14.19.-); catalysed by tetracycline 7-halogenase / FADH2 O2-dependent halogenase (ctcP, cts4, K14257).
(4) Aminopyrrolnitrin => Pyrrolnitrin. Aminopyrrolnitrin + 2 NADPH + 2 Oxygen + 2 H+ <=> Pyrrolnitrin + 2 NADP+ + 2 H2O (R11107, EC 1.14.13.-); catalysed by aminopyrrolnitrin oxygenase (prnD, K19982).

## Required orthologs, block by block
(1) tryptophan 7-halogenase (prnA, rebH, K14266)
(2) monodechloroaminopyrrolnitrin synthase (prnB, K19981)
(3) tetracycline 7-halogenase / FADH2 O2-dependent halogenase (ctcP, cts4, K14257)
(4) aminopyrrolnitrin oxygenase (prnD, K19982)

## Logical definition
K14266 K19981 K14257 K19982

## Pathways
  Staurosporine biosynthesis (map00404)
  Metabolic pathways (map01100)
  Biosynthesis of secondary metabolites (map01110)
